Curated chemical-gene interactions, Comparative Toxicogenomics Database
Organism: Homo sapiens

Interactions in context:
- the compound binds to and results in decreased activity of HRH3 protein (PMID 17169555)

Compound: diethylamine (MeSH C034281)
